Non-POU domain-containing octamer-binding protein (gene NONO, UniProt Q15233, HMDBP08154); also called 54 kDa nuclear RNA- and DNA-binding protein, 55 kDa nuclear protein, DNA-binding p52/p100 complex, 52 kDa subunit, NMT55, NonO protein, p54(nrb), p54nrb

Organism: Homo sapiens
Location: Nucleus
General function: Involved in nucleotide binding
Specific function: DNA- and RNA binding protein, involved in several nuclear processes. Binds the conventional octamer sequence in double stranded DNA. Also binds single-stranded DNA and RNA at a site independent of the duplex site. Involved in pre-mRNA splicing, probably as an heterodimer with SFPQ. Interacts with U5 snRNA, probably by binding to a purine-rich sequence located on the 3' side of U5 snRNA stem 1b. The SFPQ-NONO heteromer associated with MATR3 may play a role in nuclear retention of defective RNAs. The SFPQ-NONO heteromer may be involved in DNA unwinding by modulating the function of topoisomerase I/TOP1. The SFPQ-NONO heteromer may be involved in DNA nonhomologous end joining (NHEJ) required for double-strand break repair and V(D)J recombination and may stabilize paired DNA ends. In vitro, the complex strongly stimulates DNA end joining, binds directly to the DNA substrates and cooperates with the Ku70/G22P1-Ku80/XRCC5 (Ku) dimer to establish a functional preligation complex. Nono is involved in transcriptional regulation. The SFPQ-NONO-NR5A1 complex binds to the CYP17 promoter and regulates basal and cAMP-dependent transcriptional avtivity. NONO binds to an enhancer element in long terminal repeats of endogenous intracisternal A particles (IAPs) and activates transcription
Domains: RRM_1 (PF00076), NOPS (PF08075)

Associated metabolites:
Cyclic AMP

Gene Ontology:
Function: binding; nucleic acid binding; nucleotide binding

References:
PMID 15489334, PMID 19608861, PMID 18669648, PMID 19690332, PMID 18691976, PMID 17081983, PMID 17924679, PMID 19413330, PMID 16964243, PMID 18220336, PMID 17287340, PMID 17693683, PMID 8439294, PMID 9393982, PMID 9756848, PMID 10858305, PMID 11525732, PMID 11897684, PMID 12403470, PMID 15590677, PMID 18655028, PMID 8371983, PMID 9360842, PMID 9341872, PMID 16148043